Organism: Nocardioides sp. (strain ATCC BAA-499 / JS614)

Sub-pathway: L-tryptophan from chorismate
Step 2 of 5: Anthranilate phosphoribosyltransferase, gene trpD (Noca_3131), UniProt A1SLE8, EC 2.4.2.18
  N-(5-phospho-beta-D-ribosyl)anthranilate + diphosphate = 5-phospho-alpha-D-ribose 1-diphosphate + anthranilate [RHEA:11768]
  Cofactors: Mg(2+)
  Function: Catalyzes the transfer of the phosphoribosyl group of 5-phosphorylribose-1-pyrophosphate (PRPP) to anthranilate to yield N-(5'-phosphoribosyl)-anthranilate (PRA).
  Evidence for the pathway: by sequence model
Step 4 of 5: Indole-3-glycerol phosphate synthase, gene trpC (Noca_3027), UniProt A1SL44, EC 4.1.1.48
  1-(2-carboxyphenylamino)-1-deoxy-D-ribulose 5-phosphate + H(+) = (1S,2R)-1-C-(indol-3-yl)glycerol 3-phosphate + CO2 + H2O [RHEA:23476]
  Evidence for the pathway: by sequence model

Pathway: L-tryptophan biosynthesis (amino-acid biosynthesis) in Nocardioides sp. (strain ATCC BAA-499 / JS614).
